Complex: Limd1-p62-Traf6-Prkcz complex
Species: Mus musculus
Database: CORUM
Description: The authors discuss the potential role of Limd1 as a positive regulator of Traf6 activity, only during states of osteoclastogenic stress.
Functions: ossification; osteoclast differentiation
Purification: anti bait coimmunoprecipitation
Reference: PMID 17092936

Subunits (4):
- Limd1 (LIM domains containing 1): LIM domain-containing protein 1
- Prkcz (protein kinase C, zeta): Protein kinase C zeta type
- Sqstm1 (sequestosome 1): Sequestosome-1
- Traf6 (TNF receptor-associated factor 6): TNF receptor-associated factor 6
